Transport systems of one family in the Transporter Classification Database ().

Putative phage spanin Rz of Clostridium cellulovorans of 165 aas and 1 N-terminal TMS.
Example: PS Rz of Clostridium cellulovorans
Protein: D9SSH7 - Phage spanin Rz - Clostridium cellulovorans (strain ATCC 35296 / DSM 3052 / OCM 3 / 743B) - 1 TMS

Uncharacterized protein of 150 aas and 1 N-terminal TMS.
Example: UP of Citrobacter freundii
Protein: URZ94095.1 - hypothetical protein (plasmid) - Citrobacter freundii

Uncharacterized protein of 139 aas and 1 N-terminal TMS.
Example: UP of Xanthomonas translucens
Protein: WP_242732984.1 - hypothetical protein - Xanthomonas translucens

Uncharacterized protein of 155 aas and 1 N-terminal TMS.
Example: UP of Pantoea agglomerans
Protein: WP_249654479.1 - hypothetical protein - Pantoea agglomerans - 1 TMS

Uncharacterized protein of 160 aas and 2 N-terminal TMSs.
Example: UP of Priestia megaterium
Protein: WP_098579683.1 - hypothetical protein - Priestia megaterium - 2 TMS

Uncharacterized protein of 176 aas and 1 N-terminal TMS.
Example: UP of Saprospiraceae bacterium (activated sludge metagenome)
Protein: MCB0651517.1 - MAG: hypothetical protein KDC85_09605 - Saprospiraceae bacterium - 1 TMS

Uncharacterized protein of 142 aas and 1 N-terminal TMS.
Example: UP of Campylobacter sp. (pig gut metagenome)
Protein: MCI7463501.1 - MAG: hypothetical protein MSA79_02490 - Campylobacter sp. - 1 TMS

Uncharacterized protein of 135 aas and 1 N-terminal TMS.
Example: UP of Flavobacterium sp. D33
Protein: WP_191021588.1 - hypothetical protein - Flavobacterium sp. D33 - 1 TMS

Uncharacterized protein of 161 aas and 1 N-terminal TMS.
Example: UP of Zavarzinella formosa
Protein: WP_020474256.1 - hypothetical protein - Zavarzinella formosa - 1 TMS

Name of this entry: The Putative Phage Spanin 12 (PPS12) Family (TC 1.M.12).